Pathway: AMP biosynthesis via de novo pathway
Organism: Haemophilus ducreyi (strain 35000HP / ATCC 700724)

Class: Purine metabolism

Sub-pathway: AMP from IMP
Step 1 of 2: Adenylosuccinate synthetase, gene purA (HD_1807), UniProt Q7VKR5, EC 6.3.4.4
  IMP + L-aspartate + GTP = N(6)-(1,2-dicarboxyethyl)-AMP + GDP + phosphate + 2 H(+) [RHEA:15753]
  Cofactors: Mg(2+)
  Location: Cytoplasm
  Function: Plays an important role in the de novo pathway of purine nucleotide biosynthesis. Catalyzes the first committed step in the biosynthesis of AMP from IMP.
  Evidence for the pathway: by sequence model
